Relations of Homo sapiens RAB9BP1 in Comparative Toxicogenomics Database, through Pathway Commons

RAB9BP1 is affected by (+)-catechin [PMID 24763279]; benzo[a]pyrene [PMID 27901495]; cylindrospermopsin [PMID 24921660]; silicon dioxide [PMID 25895662].